Organism: Bos taurus
Type: enzyme
EC: 2.8.1.9
General function: Involved in lyase activity
Specific function: Sulfurates the molybdenum cofactor. Sulfation of molybdenum is essential for xanthine dehydrogenase (XDH) and aldehyde oxidase (ADO) enzymes in which molybdenum cofactor is liganded by 1 oxygen and 1 sulfur atom in active form.

## Associated metabolites
Pyridoxal 5'-phosphate

Protein: Molybdenum cofactor sulfurase (gene MOCOS, UniProt Q9N0E7, BMDBP01363)